Pathway: glycerophospholipid metabolism
Organism: Yersinia pestis bv. Antiqua (strain Antiqua)

Class: Membrane lipid metabolism

Member: Glycerol-3-phosphate dehydrogenase [NAD(P)+], gene gpsA (YPA_3474), UniProt Q1C286, EC 1.1.1.94
  dihydroxyacetone phosphate + NADH + H(+) => sn-glycerol 3-phosphate + NAD(+) [RHEA:11092]
  dihydroxyacetone phosphate + NADPH + H(+) => sn-glycerol 3-phosphate + NADP(+) [RHEA:11096]
  Location: Cytoplasm
  Function: Catalyzes the reduction of the glycolytic intermediate dihydroxyacetone phosphate (DHAP) to sn-glycerol 3-phosphate (G3P), the key precursor for phospholipid synthesis.
  Evidence for the pathway: by sequence model
